potassium large conductance calcium-activated channel subfamily M beta member 1
KEGG ortholog K04937
Symbol: KCNMB1

[Pathways]
  cGMP-PKG signaling pathway (map04022)
  Vascular smooth muscle contraction (map04270)
  Insulin secretion (map04911)

[Functional classification]
  KEGG Orthology (KO) > Brite Hierarchies > Protein families: signaling and cellular processes > Ion channels
  Ion channels > Voltage-gated cation channels > Potassium channel, calcium- and sodium-activated (KCa/KNa)

[Genes in model organisms]
  Homo sapiens (human): KCNMB1
  Mus musculus (house mouse): Kcnmb1
  Rattus norvegicus (rat): Kcnmb1

[Cross-references]
  GO: 0015269
  TC: 8.A.14.1.2

[References]
  Tseng-Crank J et al. Cloning, expression, and distribution of a Ca(2+)-activated K+ channel beta-subunit from human brain. Proc Natl Acad Sci U S A 93:9200-5 (1996) PMID:8799178
